Organism: Homo sapiens
Source: CORUM
Cell line: HeLa cells
Purification: flag tag
Reference: PMID 16809764

Subunits (3):
- HDAC8 (histone deacetylase 8): Histone deacetylase 8
- HSPA1A (heat shock protein family A (Hsp70) member 1A): Heat shock 70 kDa protein 1A
- SMG5 (SMG5 nonsense mediated mRNA decay factor): Nonsense-mediated mRNA decay factor SMG5

Complex: HDAC8-HSPA1A-SMG5 complex
The human ortholog of the yeast ever-shorter telomeres 1B, hEST1B, binds HDAC8. This interaction is regulated by protein kinase A-mediated HDAC8 phosphorylation and protects human EST1B from ubiquitin-mediated degradation. HDAC8 regulation of hEST1B protein stability modulates total telomerase enzymatic activity. HSP70, but not HSP90, preferentially interacts with the phosphorylated HDAC8-EST1B complex (PMID: 16809764).
Synonyms: EST1B-HDAC8-HSP70 complex
Functions: heat shock protein binding; regulation of telomere maintenance via telomerase; histone deacetylase binding; negative regulation of ubiquitin-dependent endocytosis
